# Bersiporocin hydrochloride (USAN)
KEGG drug D12795

Properties
  Formula: C15H19Cl2N3O. HCl
  Exact mass: 363.0672
  Mol weight: 364.69

Efficacy
  Antifibrotic, Prolyl-tRNA synthetase 1 inhibitor

Targets
  EPRS1

Pathways of the targets
  Aminoacyl-tRNA biosynthesis (hsa00970)

Classification
  Target-based classification of drugs > Enzymes > Ligases (EC6) > Aminoacyl tRNA synthase > EPRS1

Comment
  Treatment of idiopathic pulmonary fibrosis, systemic sclerosis and associtated complications
  Chemical structure group: DG03294

Cross-references
  CAS: 2891676-17-6
  PubChem: 497621208
